MNXR169897: isobutyryl-CoA mutase

Reaction: 3-methylbutanoyl-CoA (MNXM1363975) = 2,2-dimethylpropanoyl-CoA (MNXM745042)
Mass and charge balanced.
Compounds:
- 3-methylbutanoyl-CoA (MNXM1363975; chebi:57345), C26H40N7O17P3S, charge -4, SMILES CC(C)CC(=O)SCCNC(=O)CCNC(=O)[C@H](O)C(C)(C)COP(=O)([O-])OP(=O)([O-])OC[C@H]1O[C@@H](N2C=NC3=C2N=CN=C3N)[C@H](O)[C@@H]1OP(=O)([O-])[O-]
- 2,2-dimethylpropanoyl-CoA (MNXM745042; chebi:136712), C26H40N7O17P3S, charge -4, SMILES CC(C)(C)C(=O)SCCNC(=O)CCNC(=O)[C@H](O)C(C)(C)COP(=O)([O-])OP(=O)([O-])OC[C@H]1O[C@@H](N2C=NC3=C2N=CN=C3N)[C@H](O)[C@@H]1OP(=O)([O-])[O-]
EC numbers: 5.4.99.13 (isobutyryl-CoA mutase)

The same reaction in each source database:
- MetaCyc RXN-18585: pivalyl-CoA <=> 3-methylbutanoyl-CoA
- Rhea 52620: 3-methylbutanoyl-CoA = 2,2-dimethylpropanoyl-CoA
- SABIO-RK 14743: 3-Methylbutanoyl-CoA = Pivalyl-CoA
- ModelSEED rxn47078: pivalyl-CoA = Isovaleryl-CoA
